MNXR192852: reaction in the MetaNetX namespace

Reaction: 3-tyramine (MNXM19135) + Acceptor (MNXM8975) + H2O (WATER) = dopamine (MNXM205) + a reduced two electron carrier (MNXM36)
Not balanced or not checked.
EC numbers: 1.1.99.M7

The same reaction in each source database:
- MetaCyc RXN-21082: 3-tyramine + an oxidized electron carrier + H2O <= dopamine + a reduced two electron carrier
